# Nkx3.2-SMAD1 complex

Organism: Mus musculus
Source: CORUM
Cell line: COS cells
Purification: anti tag coimmunoprecipitation
Reference: PMID 14612411

Complex formation is enhanced in the presence of BMP signalling.

Subunits (2):
- Nkx3-2 (NK3 homeobox 2): Homeobox protein Nkx-3.2
- Smad1 (SMAD family member 1): Mothers against decapentaplegic homolog 1

Functions: regulation of RNA biosynthetic process; regulation of transcription, DNA-templated; transmembrane receptor protein serine/threonine kinase signaling pathway; nucleus
